Triacylglycerol biosynthesis in Mycobacterium bovis (strain ATCC BAA-935 / AF2122/97)

Class: Glycerolipid metabolism

Member: Putative diacyglycerol O-acyltransferase Mb0919, gene BQ2027_MB0919, UniProt P67205, EC 2.3.1.20
  an acyl-CoA + a 1,2-diacyl-sn-glycerol = a triacyl-sn-glycerol + CoA [RHEA:10868]
Member: Putative diacyglycerol O-acyltransferase Mb2306, gene BQ2027_MB2306, UniProt P67207, EC 2.3.1.20
  an acyl-CoA + a 1,2-diacyl-sn-glycerol = a triacyl-sn-glycerol + CoA [RHEA:10868]
Member: Putative diacyglycerol O-acyltransferase Mb3115, gene BQ2027_MB3115, UniProt P67209, EC 2.3.1.20
  an acyl-CoA + a 1,2-diacyl-sn-glycerol = a triacyl-sn-glycerol + CoA [RHEA:10868]
Member: Putative diacyglycerol O-acyltransferase Mb3154c, gene BQ2027_MB3154C, UniProt P0A651, EC 2.3.1.20
  an acyl-CoA + a 1,2-diacyl-sn-glycerol = a triacyl-sn-glycerol + CoA [RHEA:10868]
Member: Putative diacyglycerol O-acyltransferase Mb3761c, gene BQ2027_MB3761C, UniProt P67211, EC 2.3.1.20
  an acyl-CoA + a 1,2-diacyl-sn-glycerol = a triacyl-sn-glycerol + CoA [RHEA:10868]
